MNXR199938: reaction in the MetaNetX namespace

Reaction: diphosphate (MNXM11) + (D-glutamyl)adenylate (MNXM1559843) = H(+) (MNXM1) + D-glutamate (MNXM331) + ATP (MNXM3)
Mass and charge balanced.
Compounds:
- diphosphate (MNXM11; chebi:33019), HO7P2, charge -3, SMILES [H]OP(=O)([O-])OP(=O)([O-])[O-]
- (D-glutamyl)adenylate (MNXM1559843; metacycM:CPD-25889), C15H20N6O10P, charge -1, SMILES NC1=C2N=CN([C@@H]3O[C@H](COP(=O)([O-])OC(=O)[C@H]([NH3+])CCC(=O)[O-])[C@@H](O)[C@H]3O)C2=NC=N1
- H(+) (MNXM1; mnx:PROTON), H, charge 1, SMILES [H+]
- D-glutamate (MNXM331; chebi:29986), C5H8NO4, charge -1, SMILES [NH3+][C@H](CCC(=O)[O-])C(=O)[O-]
- ATP (MNXM3; chebi:30616), C10H12N5O13P3, charge -4, SMILES NC1=NC=NC2=C1N=CN2[C@@H]1O[C@H](COP(=O)([O-])OP(=O)([O-])OP(=O)([O-])[O-])[C@@H](O)[C@H]1O

The same reaction in each source database:
- MetaCyc RXN-23280: D-glutamate + ATP + H+ => (D-glutamyl)adenylate + diphosphate
